Caption: KEGG map of genes involved in the synthesis of isoprenoids identified in Paenibacillus pasadenensis strain R16. Colored elements highlight genes present in the genome of strain R16.
Paper: Hybrid genome assembly and annotation of Paenibacillus pasadenensis strain R16 reveals insights on endophytic life style and antifungal activity. Alessandro Passera, et al. PLoS One. 2018;13(1):e0189993. PMC5774705, F4
Pathway figure: Hybrid genome assembly and annotation of Paenibacillus pasadenensis strain R16 reveals insights on endophytic life style and antifungal activity
